Caption: Created by the authors
Paper: Role of Platelet-Activating Factor in Necrotizing Enterocolitis in Pediatric Patients. Alexander Muacevic, et al. Cureus. 2025 Aug 21;17(8). PMC12449927, F1
Pathway figure: Metabolic pathway to synthesize platelet-activating factor, in the de novo and remodeling pathway, and the pathway to degrade platelet-activating factor
